The Basic Amino Acid Antiporter (ArcD) Family (TC 2.A.118)

Transporter Classification Database family. Class 2: Electrochemical Potential-driven Transporters; subclass 2.A: Porters (uniporters, symporters, antiporters). Superfamily: IT Superfamily. 8 transport systems.

2.A.118.1.1  Putative arginine transporter
Example: The putative arginine transporter of Enterococcus faecalis (CAC41345) [Bacteria]
Substrates: arginine
Protein: Q93K64 - ARCD - Enterococcus faecalis (Streptococcus faecalis) - 13 TMS - Cell membrane / Multi-pass membrane protein
PMIDs: 9578487, 12399499
Pfam: PF03606

2.A.118.1.2  Putative C4 dicarboxylate transporter (DcuC) (based only on similarity)
Example: The putative C4 dicarboxylate transporter of Mesorhizobium sp. BNC1 (EAN06503) [Bacteria]
Substrates: dicarboxylic acid dianion
Protein: Q11G42 - C4-dicarboxylate anaerobic carrier - Mesorhizobium sp. BNC1 - 13 TMS - Endomembrane system / Peripheral membrane protein
Pfam: PF03606

2.A.118.1.3  Putative C4 dicarboxylate anaerobic carrier
Example: Putative dicarboxylate carrier of Odoribacter splanchnicus [Bacterioidetes]
Substrates: dicarboxylic acid dianion
Protein: F9Z4G3 - C4-dicarboxylate anaerobic carrier - Odoribacter splanchnicus (strain ATCC 29572 / DSM 20712 / JCM 15291 / NCTC 10825 / 1651/6) - 15 TMS

2.A.118.1.4  Putative short chain fatty acid transporter
Example: SCFA transporter of Vibrio coralliilyticus [Proteobacteria]
Substrates: fatty acid
Protein: C9NXL0 - Short-chain fatty acids transporter - Vibrio coralliilyticus ATCC BAA-450 - 13 TMS

2.A.118.1.5  Putative arginine/ornithine antiporter, ArcD
Example: ArcD of Francisella sp. [Proteobacteria]
Substrates: ornithine, arginine
Protein: F8G8A9 - Arginine/ornithine antiporter ArcD - Francisella sp. (strain TX077308) - 13 TMS

2.A.118.1.6  Putative arginine/ornithine antiporter of 503 aas, ArcD. Deletion impairs capsule formation and virulence (Gupta et al. 2013).
Example: ArcD of Streptococcus pneumoniae [Firmicutes]
Substrates: ornithine, arginine
Protein: L0SAV1 - C4-dicarboxylate anaerobic carrier protein - Streptococcus pneumoniae SPN994038 - 13 TMS

2.A.118.1.7  The probable citruline/ornithine antiporter of 519 aas and 13 TMSs, ArcD (Rimaux et al. 2013).
Example: ArcD of Lactobacillus sakei [Firmicutes]
Substrates: citrulline, ornithine
Protein: Q38YQ0 - Putative transport protein - Lactobacillus sakei subsp. sakei (strain 23K) - 13 TMS

2.A.118.1.8  Possible dicarboxylate transporter of 506 aas and 13 TMSs, YfcC. Its expression affects the glyoxylate shunt and upregulates the glyoxylate shunt enzymes, AceA and AceB (Wang et al. 2014).
Example: YfcC of E. coli
Protein: yfcC (P39263) - Putative basic amino acid antiporter YfcC - Escherichia coli (strain K12) - 13 TMS - Cell membrane / Multi-pass membrane protein